EC 2.7.1.236: NAD+ 3'-kinase (BRENDA)
BRENDA pathways: NAD metabolism
KEGG pathways: Nicotinate and nicotinamide metabolism
MetaCyc pathways: NAD phosphorylation and dephosphorylation; NAD phosphorylation and transhydrogenation; NAD(P)/NADPH interconversion; NADP biosynthesis; cytosolic NADPH production (yeast); mitochondrial NADPH production (yeast)

Protein:
- Xanthomonas oryzae pv. oryzicola [Schuebel 2016, Shidore 2017]
- avrRxo1 (Q6TKR8); Xanthomonas oryzae pv. oryzicola, Xanthomonas oryzae pv. oryzicola BLS256 [Zhao 2004, Han 2015]

Natural substrates and products:
- ATP + NAAD+ -> ADP + 3'-NAADP+ (NAAD+ is nicotinic acid adenine dinucleotide); Xanthomonas oryzae pv. oryzicola [Schuebel 2016]
- ATP + NAD+ -> ADP + 3'-NADP+; Xanthomonas oryzae pv. oryzicola, Xanthomonas oryzae pv. oryzicola BLS256 [Schuebel 2016, Zhao 2004, Shidore 2017, Han 2015]

Substrates and products:
- the enzyme accepts neither GDP nor GTP as phosphate acceptors; Xanthomonas oryzae pv. oryzicola [Schuebel 2016]
- the enzyme does not possess uridine diphosphate-N-acetylglucosamine kinase activity; Xanthomonas oryzae pv. oryzicola, Xanthomonas oryzae pv. oryzicola BLS256 [Han 2015]
- GTP + NAD+ -> GDP + 3'-NADP+; Xanthomonas oryzae pv. oryzicola [Schuebel 2016]

Metals and ions:
- Mg2+ (3 mM used in assay conditions); Xanthomonas oryzae pv. oryzicola [Schuebel 2016]

Inhibitors (-):
- AvrRxo2 (potent, mixed inhibitor of the enzyme); Xanthomonas oryzae pv. oryzicola [Schuebel 2016]

KM:
- 1 mM for ATP (with NAAD+ or NAD+ as cosubstrate, at pH 7.5 and 25°C); Xanthomonas oryzae pv. oryzicola [Schuebel 2016]
- 1.2 mM for NaAD+ (at pH 7.5 and 25°C); Xanthomonas oryzae pv. oryzicola [Schuebel 2016]
- 1.2 mM for NAD+ (at pH 7.5 and 25°C); Xanthomonas oryzae pv. oryzicola [Schuebel 2016]

kcat:
- 270 s-1 for NaAD+ (at pH 7.5 and 25°C); Xanthomonas oryzae pv. oryzicola [Schuebel 2016]
- 340 s-1 for ATP (with NAAD+ as cosubstrate, at pH 7.5 and 25°C); Xanthomonas oryzae pv. oryzicola [Schuebel 2016]
- 430 s-1 for NAD+ (at pH 7.5 and 25°C); Xanthomonas oryzae pv. oryzicola [Schuebel 2016]
- 460 s-1 for ATP (with NAD+ as cosubstrate, at pH 7.5 and 25°C); Xanthomonas oryzae pv. oryzicola [Schuebel 2016]

kcat/KM:
- 225 mM-1 s-1 for NaAD+ (at pH 7.5 and 25°C); Xanthomonas oryzae pv. oryzicola [Schuebel 2016]
- 340 mM-1 s-1 for ATP (with NAAD+ as cosubstrate, at pH 7.5 and 25°C); Xanthomonas oryzae pv. oryzicola [Schuebel 2016]
- 358 mM-1 s-1 for NAD+ (at pH 7.5 and 25°C); Xanthomonas oryzae pv. oryzicola [Schuebel 2016]
- 460 mM-1 s-1 for ATP (with NAD+ as cosubstrate, at pH 7.5 and 25°C); Xanthomonas oryzae pv. oryzicola [Schuebel 2016]

Function:
- physiological function (the enzyme functions from inside maize cells to elicit Rxo1-dependent pathogen recognition); Xanthomonas oryzae pv. oryzicola [Zhao 2004]
- physiological function (the enzyme has a significant virulence function that can increase bacterial growth on the host plant. The enzyme functions to enhance bacterial multiplication in plants, and full virulence function is dependent on its putative kinase activity); Xanthomonas oryzae pv. oryzicola [Han 2015]

Localisation:
- plasma membrane; Xanthomonas oryzae pv. oryzicola [Zhao 2004]

Variants:
- D193N (catalytically impaired mutant); Xanthomonas oryzae pv. oryzicola [Schuebel 2016]
- D193T (the mutation abolishes enzyme kinase activity); Xanthomonas oryzae pv. oryzicola [Shidore 2017]
- T167N (ATP-binding site mutant); Xanthomonas oryzae pv. oryzicola [Han 2015]
- T167N (the mutant retains a low level of kinase activity that is insufficient to cause visible toxicity); Xanthomonas oryzae pv. oryzicola [Shidore 2017]

Crystal structure:
- AvrRxo1-ORF1:AvrRxo1-ORF2 tetramer complex, hanging drop vapor diffusion method, using either 0.8 M NaH2PO4, 0.8 M KH2PO4, 15% (v/v) glycerol, 8 mM dithiothreitol, and 0.1 M HEPES pH 7.5 (native or selenomethione-labeled enzyme) or 1.6 M (NH4)2SO4, 18% (v/v) glycerol, 8 mM dithiothreitol, 100 mM Na-citrate pH 5.0 (sulfate complex); Xanthomonas oryzae pv. oryzicola [Han 2015]

Cloning:
- expressed in Escherichia coli BL21(DE3)-RIL cells; Xanthomonas oryzae pv. oryzicola [Schuebel 2016]
- expressed in Escherichia coli C41 cells and Xanthomonas oryzae strain X11-5A; Xanthomonas oryzae pv. oryzicola [Han 2015]
- expressed in Escherichia coli strain BL21 (DE3), Nicotiana benthamiana and Oryza sativa leaves; Xanthomonas oryzae pv. oryzicola [Shidore 2017]
- expressed in Xanthomonas oryzae pv. oryzae strain PXO99A; Xanthomonas oryzae pv. oryzicola [Zhao 2004]

Purification:
- glutathione Sepharose 4B affinity resin Q-Sepharose ion-exchange column chromatography; Xanthomonas oryzae pv. oryzicola [Han 2015]
- Ni-NTA column chromatography, HiTrap heparin column chromatography, and Superdex 75 gel filtration; Xanthomonas oryzae pv. oryzicola [Schuebel 2016]

Names used:
- 3' NAD kinase; Xanthomonas oryzae pv. oryzicola [Shidore 2017]
- AvrRxo1; Xanthomonas oryzae pv. oryzicola [Schuebel 2016, Zhao 2004, Shidore 2017, Han 2015]
- NAD/NAAD kinase; Xanthomonas oryzae pv. oryzicola [Schuebel 2016]
- XopAJ; Xanthomonas oryzae pv. oryzicola [Shidore 2017]

References:
[Schuebel 2016] Schuebel, F.; Rocker, A.; Edelmann, D.; Schessner, J.; Brieke, C.; Meinhart, A. 3-NADP and 3-NAADP, two metabolites formed by the bacterial type III effector AvrRxo1 (2016), J. Biol. Chem., 291, 22868-22880 .
[Zhao 2004] Zhao, B.; Ardales, E.Y.; Raymundo, A.; Bai, J.; Trick, H.N.; Leach, J.E.; Hulbert, S.H. The avrRxo1 gene from the rice pathogen Xanthomonas oryzae pv. oryzicola confers a nonhost defense reaction on maize with resistance gene Rxo1 (2004), Mol. Plant Microbe Interact., 17, 771-779 .
[Shidore 2017] Shidore, T.; Broeckling, C.D.; Kirkwood, J.S.; Long, J.J.; Miao, J.; Zhao, B.; Leach, J.E.; Triplett, L.R. The effector AvrRxo1 phosphorylates NAD in planta (2017), PLoS Pathog., 13, e1006442 .
[Han 2015] Han, Q.; Zhou, C.; Wu, S.; Liu, Y.; Triplett, L.; Miao, J.; Tokuhisa, J.; Deblais, L.; Robinson, H.; Leach, J.E.; Li, J.; Zhao, B. Crystal structure of Xanthomonas AvrRxo1-ORF1, a type III effector with a polynucleotide kinase domain, and its interactor AvrRxo1-ORF2 (2015), Structure, 23, 1900-1909 .